Ormdl3 (MGI:MGI:1913862)
GO-CAM causal activity model. Organism: Mus musculus.

Annotated activities:
- Ormdl3 acts causally upstream of or within negative regulation of B cell apoptotic process (occurs in spleen) [PMID 28747345]
- Ormdl3 acts causally upstream of or within positive regulation of autophagy (occurs in spleen; input Becn1) [PMID 28747345]
- Ormdl3 has no recorded molecular function [GO_REF:0000015]
- Ormdl3 acts causally upstream of or within negative regulation of B cell apoptotic process [PMID 28747345]
- Ormdl3 acts causally upstream of or within positive regulation of protein localization to nucleus (input Atf6) [PMID 28747345]
- Ormdl3 acts causally upstream of or within negative regulation of ceramide biosynthetic process [PMID 25691431]
- Ormdl3 acts causally upstream of or within positive regulation of autophagy (input Atf6) [PMID 28747345]
- Ormdl3 acts causally upstream of or within positive regulation of autophagy (input Becn1) [PMID 28747345]
Other statements:
- Ormdl3 (part of serine palmitoyltransferase complex) [PMID 25691431]